MNXR180789: phospholipid: diacylglycerol acyltransferase (18:1(9Z))

Reaction: 1-octadec-9-enoyl-sn-glycerol 3-phosphate + Triacylglycerol (16:0/18:1(11Z)/18:1(9Z)) = 1,2-Diacyl-sn-glycerol (1-hexadecanoyl,2-(11Z)-octadecenoyl, 16:0/18:1(11Z)) + 1,2-di-(9Z)-octadecenoyl-sn-glycerol 3-phosphate
Not balanced or not checked.
Compounds:
- 1-octadec-9-enoyl-sn-glycerol 3-phosphate (MNXM145555; biggM:1odec9eg3p)
- Triacylglycerol (16:0/18:1(11Z)/18:1(9Z)) (MNXM728648; seedM:cpd30566)
- 1,2-Diacyl-sn-glycerol (1-hexadecanoyl,2-(11Z)-octadecenoyl, 16:0/18:1(11Z)) (MNXM145578; biggM:12dgr16018111Z)
- 1,2-di-(9Z)-octadecenoyl-sn-glycerol 3-phosphate (MNXM145676; biggM:pa1819Z1819Z)

The same reaction in each source database:
- ModelSEED rxn35029 (phospholipid: diacylglycerol acyltransferase (18:1(9Z)); R_PLDAGAT16018111Z1819Z4): 1,2-Diacyl-sn-glycerol (1-hexadecanoyl,2-(11Z)-octadecenoyl, 16:0/18:1(11Z)) + 1,2-di-(9Z)-octadecenoyl-sn-glycerol 3-phosphate = 1-octadec-9-enoyl-sn-glycerol 3-phosphate + Triacylglycerol (16:0/18:1(11Z)/18:1(9Z))
